Overview of the transforming growth factorB (TGFB)/Smad-signalling pathway
Smad3 as a mediator of the fibrotic response. Kathleen C Flanders. Int J Exp Pathol. 2004 Apr;85(2):47-64. PMC2517464, F1

Overview of the transforming growth factor-β (TGF-β)/Smad-signalling pathway. At the cell surface, binding of TGF-β ligand to the constitutively active Type II receptor recruits the Type I receptor into the complex where it is phosphorylated. The activated Type I receptor then phosphorylates Smad 2 or 3 which are recruited there by SARA (Smad anchor for receptor activation) at the C-terminal serines. Activin also phosphorylates Smads 2/3, while BMPs phosphorylate Smads 1/5/8. The receptor-activated Smads then complex with the common mediator Smad4 and this complex translocates to the nucleus where it regulates transcription of target genes and binds to a variety of transcription factors (TFs). Activation of R-Smads by Type I receptor kinases is inhibited by Smad6 for the BMP pathway and Smad7 for the TGF-β/activin pathway. The E3 ubiquitin ligases Smurfs 1 and 2 which degrade the R-Smads also interact with Smads 6/7 and ubiquitinate the Type I receptors.
